Caption: Schematic presentation of a single neuron affected by the prion fibrils and oligomers. Accumulation of misfolded PrPSc results in the activation of microglia and subsequently activating two types of responses: (1) Inflammation, stress and death receptors response; This response activates two pathways, one branch activates mixed-lineage protein kinase 3 (MLK3) and transforming growth factor activated kinase-1(TAK1), MLK3 and TAK1 activates mitogen-activated protein kinase kinase 3, 6 (MKK3, 6) MKK3, 6 activates the p38 branch of MAPK pathways, while the other branch of Inflammation, stress and death receptors response activates GTP binding protein (RAC), RAC activates P21 protein (Cdc42/Rac)-Activated Kinase 1 and 2 (PAK1, 2), PAK1, 2 activates mitogen activated protein kinase 1 and 4, MLK3 and apoptosis signal-regulating kinase 1 (ASK1), MEK1/4, MLK3 and ASK1 activates MKK4/7 to ultimately activate JNK branch of MAPK pathway. (2) Mitogens synaptic activity response; this branch activates small GTP binding proteins (Ras), Ras activates serine/theronine protein kinase (Raf A, B and C), Raf-A, B and C activates MEK1/2, which activates third branch of MAPK pathway ERK1/2.
Paper: The Role of Unfolded Protein Response and Mitogen-Activated Protein Kinase Signaling in Neurodegenerative Diseases with Special Focus on Prion Diseases. Syed Zahid Ali Shah, et al. Front Aging Neurosci. 2017;9:120. PMC5410568, Figure 2
Pathway figure: Schematic presentation of a single neuron affected by the prion fibrils and oligomers
